Pathway: 2-deoxy-D-ribose 1-phosphate degradation
Organism: Anaeromyxobacter dehalogenans (strain 2CP-C)

Class: Carbohydrate degradation

Sub-pathway: D-glyceraldehyde 3-phosphate and acetaldehyde from 2-deoxy-alpha-D-ribose 1-phosphate
Step 1 of 2: Phosphopentomutase, gene deoB (Adeh_0905), UniProt Q2IPF0, EC 5.4.2.7
  2-deoxy-alpha-D-ribose 1-phosphate = 2-deoxy-D-ribose 5-phosphate [RHEA:27658]
  alpha-D-ribose 1-phosphate = D-ribose 5-phosphate [RHEA:18793]
  Cofactors: Mn(2+)
  Location: Cytoplasm
  Evidence for the pathway: by sequence model
